Reaction: 2-Hydroxy-beta-keto-L-tyrosyl-[pcp] <=> 3-Amino-4,7-dihydroxycoumarin
KEGG reaction R06765

Equation:
2-Hydroxy-beta-keto-L-tyrosyl-[pcp] <=> 3-Amino-4,7-dihydroxycoumarin

Compounds:
2-Hydroxy-beta-keto-L-tyrosyl-[pcp] (C12467, C9H8NO4SR)
3-Amino-4,7-dihydroxycoumarin (C12468, C9H7NO4)

Substrate-product pairs:
2-Hydroxy-beta-keto-L-tyrosyl-[pcp] / 3-Amino-4,7-dihydroxycoumarin (RC02685)

Pathways:
Novobiocin biosynthesis (map00401)
Metabolic pathways (map01100)
Biosynthesis of secondary metabolites (map01110)

Comment:
lactonization
